PF-4840154
Type: synthetic organic

Targets:
1. TRPA1 [Trpa1] (activator, activation, selective; pIC50 7.0; rat; PMID 29703838)
2. TRPA1 [TRPA1] (activator, activation, selective; pEC50 7.6; human; This compound has similar activity at rat and mouse TRPA1; PMID 21741838)